MND1: innate immunity interactions
Curated in InnateDB. Organism: Homo sapiens.

APP physically associates with MND1 (physical association). protein array, PMID 21832049